A compound

[Properties]
* Formula: C21H24N2O4
* Exact mass: 368.1736
* Mol weight: 368.43

[Reactions]
* Strictosidine aglycone <=> this compound (R05844)
* this compound + H+ <=> 4,21-Dehydrocorynantheine aldehyde + H2O (R05845)

[Pathways]
* Indole alkaloid biosynthesis (map00901)
* Biosynthesis of secondary metabolites (map01110)

[Modules]
* Geissoschizine biosynthesis, tryptophan => geissoschizine (M00981)

[Classification]
* Phytochemical compounds > Alkaloids > Alkaloids derived from tryptophan and anthranilic acid > Indole alkaloids

Name of this compound: Dialdehyde
KEGG compound C11678

[Cross-references]
* CAS: 85955-83-5
* PubChem: 13843
* ChEBI: 4484
* NIKKAJI: J2.775.793F
